A drug

[Properties]
Formula: C16H13ClN2O
Exact mass: 284.0716
Mol weight: 284.74

[Efficacy]
Antianxiety, Antiepileptic, Minor tranquilizer, Sedative-hypnotic

[Diseases]
Anxiety disorders

[Pathways of the targets]
Neuroactive ligand-receptor interaction (hsa04080)
GABAergic synapse (hsa04727)

[Metabolism]
Enzyme: CYP2C19, CYP3A4

[Class]
Neuropsychiatric agent
DG01835  Benzodiazepine sedative-hypnotics
DG01567  GABA-A receptor agonist
DG01914  Anxiolytics, benzodiazepine derivatives
DG03199  Antiepileptic agent
Metabolizing enzyme substrate
DG01639  CYP2C19 substrate
DG01633  CYP3A/CYP3A4 substrate
DG02913  CYP3A4 substrate

Name of this drug: Diazepam (JP19/USP/INN)
KEGG drug D00293
Also called: Diastat (TN); Valium (TN)

[Products]
DIAZEPAM (A-S Medication Solutions), DIAZEPAM (A-S Medication Solutions), DIAZEPAM (A-S Medication Solutions), DIAZEPAM (A-S Medication Solutions), DIAZEPAM (ASCLEMED USA), DIAZEPAM (Advanced Rx Pharmacy of Tennessee), DIAZEPAM (Advanced Rx of Tennessee), DIAZEPAM (Advanced Rx of Tennessee), DIAZEPAM (Alembic Pharmaceuticals Limited), DIAZEPAM (Alembic Pharmaceuticals), DIAZEPAM (American Health Packaging), DIAZEPAM (Aphena Pharma Solutions - Tennessee), DIAZEPAM (Aphena Pharma Solutions - Tennessee), DIAZEPAM (Aphena Pharma Solutions - Tennessee), DIAZEPAM (Asclemed USA), DIAZEPAM (Aurobindo Pharma Limited), DIAZEPAM (Bryant Ranch Prepack), DIAZEPAM (Bryant Ranch Prepack), DIAZEPAM (Bryant Ranch Prepack), DIAZEPAM (Bryant Ranch Prepack), DIAZEPAM (Bryant Ranch Prepack), DIAZEPAM (Bryant Ranch Prepack), DIAZEPAM (Bryant Ranch Prepack), DIAZEPAM (Cardinal Health 107), DIAZEPAM (Chartwell Governmental & Specialty RX), DIAZEPAM (Chartwell RX), DIAZEPAM (Chartwell RX), DIAZEPAM (Civica), DIAZEPAM (Clinical Solutions Wholesale), DIAZEPAM (Clinical Solutions Wholesale), DIAZEPAM (Clinical Solutions Wholesale), DIAZEPAM (Coupler LLC), DIAZEPAM (Coupler LLC), DIAZEPAM (Direct_Rx), DIAZEPAM (Direct_Rx), DIAZEPAM (Direct_rx), DIAZEPAM (Dr. Reddy's Laboratories), DIAZEPAM (Dr. Reddy's Laboratories), DIAZEPAM (Fresenius Kabi USA), DIAZEPAM (Henry Schein), DIAZEPAM (Henry Schein), DIAZEPAM (Henry Schein), DIAZEPAM (Hikma Pharmaceuticals USA), DIAZEPAM (Hikma Pharmaceuticals USA), DIAZEPAM (Hikma Pharmaceuticals USA), DIAZEPAM (Hospira), DIAZEPAM (Hospira), DIAZEPAM (Lupin Pharmaceuticals), DIAZEPAM (Medical Purchasing Solutions), DIAZEPAM (Medical Purchasing Solutions), DIAZEPAM (Mylan Institutional), DIAZEPAM (Mylan Pharmaceuticals), DIAZEPAM (Natco Pharma USA LLC), DIAZEPAM (Natco Pharma USA LLC), DIAZEPAM (Natco Pharma USA LLC), DIAZEPAM (Navinta LLC), DIAZEPAM (NuCare Pharmaceuticals), DIAZEPAM (NuCare Pharmaceuticals), DIAZEPAM (NuCare Pharmaceuticals), DIAZEPAM (NuCare Pharmaceuticals), DIAZEPAM (NuCare Pharmaceuticals), DIAZEPAM (Oceanside Pharmaceuticals), DIAZEPAM (PD-Rx Pharmaceuticals), DIAZEPAM (PD-Rx Pharmaceuticals), DIAZEPAM (PD-Rx Pharmaceuticals), DIAZEPAM (PD-Rx Pharmaceuticals), DIAZEPAM (Pharmaceutical Associates), DIAZEPAM (Precision Dose), DIAZEPAM (Preferred Pharmaceuticals), DIAZEPAM (Preferred Pharmaceuticals), DIAZEPAM (Proficient Rx LP), DIAZEPAM (Proficient Rx LP), DIAZEPAM (Proficient Rx LP), DIAZEPAM (REMEDYREPACK), DIAZEPAM (REMEDYREPACK), DIAZEPAM (REMEDYREPACK), DIAZEPAM (REMEDYREPACK), DIAZEPAM (Safecor Health), DIAZEPAM (Sagent Pharmaceuticals), DIAZEPAM (Sunrise Pharmaceutical), DIAZEPAM (Teva Pharmaceuticals USA), DIAZEPAM (Zydus Pharmaceuticals USA), DIAZEPAM INTENSOL (Hikma Pharmaceuticals USA)

[Classification]
Anatomical Therapeutic Chemical (ATC) classification > N NERVOUS SYSTEM > N05 PSYCHOLEPTICS > N05B ANXIOLYTICS > N05BA Benzodiazepine derivatives > N05BA01 Diazepam
USP drug classification > Anticonvulsants > Gamma-aminobutyric Acid (GABA) Augmenting Agents > Benzodiazepines > Diazepam
USP drug classification > Anxiolytics > Benzodiazepines > Diazepam
Therapeutic category of drugs in Japan > 1  Agents affecting nervous system and sensory organs > 11  Agents affecting central nervous system > 112  Hypnotics and sedatives, anxiolytics > 1124  Benzodiazepins
Therapeutic category of drugs in Japan > 1  Agents affecting nervous system and sensory organs > 11  Agents affecting central nervous system > 113  Antiepileptics > 1139  Others
Drug groups > Neuropsychiatric agent > DG01835  Benzodiazepine sedative-hypnotics
Drug groups > Neuropsychiatric agent > DG01567  GABA-A receptor agonist
Drug groups > Neuropsychiatric agent > DG01914  Anxiolytics, benzodiazepine derivatives
Drug groups > Neuropsychiatric agent > DG03199  Antiepileptic agent
Drug groups > Metabolizing enzyme substrate > DG01639  CYP2C19 substrate
Drug groups > Metabolizing enzyme substrate > DG01633  CYP3A/CYP3A4 substrate > DG02913  CYP3A4 substrate
Drug classes > Neuropsychiatric agent > DG03199  Antiepileptic agent
Target-based classification of drugs > Ion channels > Ligand-gated ion channels > GABA (ionotropic) > GABR
Drugs listed in the Japanese Pharmacopoeia > Chemicals
Drug metabolizing enzymes and transporters [br08309.html] > Drug metabolizing enzymes
Pharmacogenomic biomarkers [br08341.html] > Polymorphisms and mutations affecting drug response
Narcotics and psychotropics in Japan [br08308.html] > Psychotropics by Control Act Article 2 Table 31 (10 substances)

[Comment]
Benzodiazepine derivative
Same as: C06948
Therapeutic category: 1124 1139
ATC code: N05BA01
Product: D00293<JP/US>

[Cross-references]
CAS: 439-14-5
PubChem: 7847359
ChEBI: 49575
PDB-CCD: DZP[PDBj]
LigandBox: D00293
J-GLOBAL: J2.044C
